Pathway: 1,4-dihydroxy-2-naphthoate biosynthesis
Organism: Nocardioides sp. (strain ATCC BAA-499 / JS614)

Class: Quinol/quinone metabolism

Sub-pathway: 1,4-dihydroxy-2-naphthoate from chorismate
Step 2 of 7: 2-succinyl-5-enolpyruvyl-6-hydroxy-3-cyclohexene-1-carboxylate synthase, gene menD (Noca_0510), UniProt A1SE17, EC 2.2.1.9
  isochorismate + 2-oxoglutarate + H(+) = 5-enolpyruvoyl-6-hydroxy-2-succinyl-cyclohex-3-ene-1-carboxylate + CO2 [RHEA:25593]
  Cofactors: Mg(2+), Mn(2+), thiamine diphosphate
  Evidence for the pathway: by sequence model
